DRD2
Organism: Homo sapiens
Identifier: P14416
Protein name: Dopamine receptor D2

Regulation collected from pathway and interaction resources:
CALM3 (Calmodulin-3) inhibits DRD2 [CA1, Cui2007, HINT, Wang; PMID 10926927, 16051151, 19632986, 28298427]
FLNA (Filamin-A) acts on DRD2 [Cellinker, DIP, HINT, HPRD, MPPI; PMID 17215244, 11320256, 10692483, 11911837]
DDC+SLC18A1 complex acts on DRD2 [CellChatDB, CellPhoneDB; PMID 15521361, 33750903, 35679960]
DDC+SLC18A2 complex acts on DRD2 [CellChatDB, CellPhoneDB; PMID 15521361, 33750903, 35679960]
DDC+SLC6A3 complex acts on DRD2 [CellChatDB, CellPhoneDB; PMID 15521361, 33750903, 35679960]
NCS1 (Neuronal calcium sensor 1) inhibits DRD2 [BioGRID, HPRD, Lit-BM-17, SIGNOR; PMID 14709338, 12351722]
CALM1 (Calmodulin-1) inhibits DRD2 [CA1, Cui2007, Wang; PMID 10926927]
CALM2 (Calmodulin-2) inhibits DRD2 [CA1, Cui2007, Wang; PMID 10926927]
CDK5 (Cyclin-dependent kinase 5) inhibits DRD2 [PhosphoSite, REACH, RLIMS-P, SIGNOR, iPTMnet; PMID 24391960]
GNAI2 (Guanine nucleotide-binding protein G(i) subunit alpha-2) acts on DRD2 [CellTalkDB, Cellinker, EMBRACE, Fantom5, HPRD, Ramilowski2015, iTALK; PMID 10978845]
GRK6 (G protein-coupled receptor kinase 6) inhibits DRD2 [SIGNOR; PMID 26694375]
OXTR (Oxytocin receptor) activates DRD2 [SIGNOR; PMID 27425032]
PRKCA (Protein kinase C alpha type) acts on DRD2 [PhosphoSite; PMID 17869243]
TSPAN7 (Tetraspanin-7) inhibits DRD2 [SIGNOR; PMID 28223337]
Signalling regulators without a cited paper, each acts on DRD2: DDC [CellChatDB, CellPhoneDB]
Signalling regulators without a cited paper, each inhibits DRD2: GRK2 [Cui2007, Wang]
Signalling regulators without a cited paper, each activates DRD2: TH [HPMR, Wang]
NFKB1 (Nuclear factor NF-kappa-B p105 subunit) induces transcription of DRD2 [ExTRI, NTNU.Curated, TRRUST, DoRothEA confidence D; PMID 17317773, 18354387]
NFKB1 complex induces transcription of DRD2 [ExTRI, NTNU.Curated, TRRUST; PMID 17317773, 18354387]
NFKB1+NFKB2 complex induces transcription of DRD2 [ExTRI, NTNU.Curated, TRRUST; PMID 17317773, 18354387]
NFKB1+REL complex induces transcription of DRD2 [ExTRI, NTNU.Curated, TRRUST; PMID 17317773, 18354387]
NFKB1+RELA complex induces transcription of DRD2 [ExTRI, NTNU.Curated, TRRUST; PMID 17317773, 18354387]
NFKB1+RELB complex induces transcription of DRD2 [ExTRI, NTNU.Curated, TRRUST; PMID 17317773, 18354387]
NFKB2 complex induces transcription of DRD2 [ExTRI, NTNU.Curated, TRRUST; PMID 17317773, 18354387]
NFKB2+REL complex induces transcription of DRD2 [ExTRI, NTNU.Curated, TRRUST; PMID 17317773, 18354387]
NFKB2+RELA complex induces transcription of DRD2 [ExTRI, NTNU.Curated, TRRUST; PMID 17317773, 18354387]
NFKB2+RELB complex induces transcription of DRD2 [ExTRI, NTNU.Curated, TRRUST; PMID 17317773, 18354387]
REL complex induces transcription of DRD2 [ExTRI, NTNU.Curated, TRRUST; PMID 17317773, 18354387]
RELA (Transcription factor p65) induces transcription of DRD2 [ExTRI, NTNU.Curated, TRRUST, DoRothEA confidence D; PMID 17317773, 18354387]
RELA complex induces transcription of DRD2 [ExTRI, NTNU.Curated, TRRUST; PMID 17317773, 18354387]
RELA+RELB complex induces transcription of DRD2 [ExTRI, NTNU.Curated, TRRUST; PMID 17317773, 18354387]
RELB complex induces transcription of DRD2 [ExTRI, NTNU.Curated, TRRUST; PMID 17317773, 18354387]
REL+RELA complex induces transcription of DRD2 [ExTRI, NTNU.Curated, TRRUST; PMID 17317773, 18354387]
REL+RELB complex induces transcription of DRD2 [ExTRI, NTNU.Curated, TRRUST; PMID 17317773, 18354387]
EGR1 (Early growth response protein 1) induces transcription of DRD2 [ExTRI, HOCOMOCO, NTNU.Curated, PAZAR, DoRothEA confidence C; PMID 12421350]
KLF11 (Krueppel-like factor 11) induces transcription of DRD2 [ExTRI, NTNU.Curated; PMID 22375010]
REL (Proto-oncogene c-Rel) induces transcription of DRD2 [ExTRI, GEREDB, NTNU.Curated; PMID 17317773]
ZNF804A (Zinc finger protein 804A) induces transcription of DRD2 [ExTRI, NTNU.Curated; PMID 22384243]
Transcription factors without a cited paper, each induces transcription of DRD2: SP1 [TFactS]
hsa-miR-9 targets the mRNA of DRD2 [miRTarBase; PMID 24675081]
681 acts on DRD2 [Guide2Pharma; PMID 7576010, 7756621, 8301582]
56593482 activates DRD2 [SIGNOR; PMID 22025698]
56597938 activates DRD2 [SIGNOR; PMID 22025698]
56599142 activates DRD2 [SIGNOR; PMID 22025698]
Small molecules without a cited paper, each acts on DRD2: 10113978, 11167602, 121269225, 216239, 25102847, 3081361, 44480399, 53235510, 5329102, 6450551, 67462786, 9823820, 9911830 [CancerDrugsDB]
Phosphorylation at Ser228 by PRKCA [PhosphoSite]
Phosphorylation at Ser229 by PRKCA [PhosphoSite]
Phosphorylation at Ser321 by CDK5 [PhosphoSite, REACH, RLIMS-P, SIGNOR; PMID 24391960]
Binding partners, no direction known: ADORA2A [HINT, HPRD, IntAct, Lit-BM-17; PMID 12804599, 19632986, 23296780, 29568380, 34361094]; DRD2 [HINT, IntAct, Lit-BM-17; PMID 17706924, 18668123, 23624386, 23637801, 25979333, 28734930, 21184734]; EPB41L1 [HPRD, Lit-BM-17; PMID 12181426]; PPP1R9B [HINT, HPRD, Lit-BM-17, SPIKE; PMID 10391935, 17464283]

Intercellular roles and location: adhesion, cell adhesion, cell surface, cell surface ligand, extracellular, intracellular, plasma membrane, plasma membrane transmembrane, receptor, transmembrane
SIGNOR pathways: Dopaminergic Synapse; Oxytocin signaling